Target: CD9
Organism: Homo sapiens
Identifier: P21926
Protein name: CD9 antigen

Regulation collected from pathway and interaction resources:
- ITGA5 (Integrin alpha-5) acts on CD9 [Cellinker, HINT, HPRD, MPPI, SPIKE; PMID 21428930, 9812906, 9813091, 10065872, 16189514]
- HBEGF (Proheparin-binding EGF-like growth factor) acts on CD9 [CellTalkDB, Cellinker, EMBRACE, Fantom5, HINT, HPRD, Ramilowski2015, STRING, connectomeDB2020, iTALK; PMID 11735113, 11846885, 1939101, 8194524]
- ADAM2 (Disintegrin and metalloproteinase domain-containing protein 2) acts on CD9 [CellTalkDB, Fantom5, HPRD, Ramilowski2015, SPIKE, iTALK; PMID 10518536, 16189514]
- IL16 (Pro-interleukin-16) acts on CD9 [ICELLNET, InnateDB; PMID 16144798, 29884309]
- IZUMO1 (Izumo sperm-egg fusion protein 1) acts on CD9 [CellTalkDB, HPMR; PMID 30517645, 15759005]
- CD40LG (CD40 ligand) acts on CD9 [Cellinker; PMID 21428930]
- HLA-DRA (HLA class II histocompatibility antigen, DR alpha chain) acts on CD9 [Cellinker; PMID 21428930]
- ITGA4 (Integrin alpha-4) acts on CD9 [Cellinker; PMID 21428930]
- ITGA6 (Integrin alpha-6) acts on CD9 [Cellinker; PMID 11238109]
- KIT (Mast/stem cell growth factor receptor Kit) acts on CD9 [HPRD, PhosphoPoint; PMID 12036870]
- L1CAM (Neural cell adhesion molecule L1) acts on CD9 [connectomeDB2020; PMID 8838570]
- PRKCA (Protein kinase C alpha type) acts on CD9 [HPRD, PhosphoPoint; PMID 11325968]
- Signalling regulators without a cited paper, each inhibits CD9: IL18 [Wang]
- Signalling regulators without a cited paper, each activates CD9: IL2 [Wang]
- FOSB+JUN complex induces transcription of CD9 [ExTRI, NTNU.Curated; PMID 16000878, 19381435]
- FOSB+JUNB complex induces transcription of CD9 [ExTRI, NTNU.Curated; PMID 16000878, 19381435]
- FOSB+JUND complex induces transcription of CD9 [ExTRI, NTNU.Curated; PMID 16000878, 19381435]
- FOSL1+JUN complex induces transcription of CD9 [ExTRI, NTNU.Curated; PMID 16000878, 19381435]
- FOSL1+JUNB complex induces transcription of CD9 [ExTRI, NTNU.Curated; PMID 16000878, 19381435]
- FOSL1+JUND complex induces transcription of CD9 [ExTRI, NTNU.Curated; PMID 16000878, 19381435]
- FOSL2+JUN complex induces transcription of CD9 [ExTRI, NTNU.Curated; PMID 16000878, 19381435]
- FOSL2+JUNB complex induces transcription of CD9 [ExTRI, NTNU.Curated; PMID 16000878, 19381435]
- FOSL2+JUND complex induces transcription of CD9 [ExTRI, NTNU.Curated; PMID 16000878, 19381435]
- FOS+JUN complex induces transcription of CD9 [ExTRI, NTNU.Curated; PMID 16000878, 19381435]
- FOS+JUNB complex induces transcription of CD9 [ExTRI, NTNU.Curated; PMID 16000878, 19381435]
- FOS+JUND complex induces transcription of CD9 [ExTRI, NTNU.Curated; PMID 16000878, 19381435]
- JUN complex induces transcription of CD9 [ExTRI, NTNU.Curated; PMID 16000878, 19381435]
- JUNB complex induces transcription of CD9 [ExTRI, NTNU.Curated; PMID 16000878, 19381435]
- JUNB+JUND complex induces transcription of CD9 [ExTRI, NTNU.Curated; PMID 16000878, 19381435]
- JUND complex induces transcription of CD9 [ExTRI, NTNU.Curated; PMID 16000878, 19381435]
- JUN+JUNB complex induces transcription of CD9 [ExTRI, NTNU.Curated; PMID 16000878, 19381435]
- JUN+JUND complex induces transcription of CD9 [ExTRI, NTNU.Curated; PMID 16000878, 19381435]
- FOSB (Protein FosB) induces transcription of CD9 [ExTRI, NTNU.Curated; PMID 19381435]
- SP1 (Transcription factor Sp1) induces transcription of CD9 [DoRothEA-A, HTRI, HTRIdb, RegNetwork, TRED, DoRothEA confidence A; PMID 8760289]
- Transcription factors without a cited paper, each regulates transcription of CD9: EGR1 [HOCOMOCO, PAZAR, RegNetwork, TRED, DoRothEA confidence A]
- hsa-miR-326 targets the mRNA of CD9 [miRTarBase; PMID 19883630]
- Binding partners, no direction known: ADAM10 [HINT, IntAct; PMID 23091066, 23289620, 26686862]; CD59 [HPRD, SPIKE; PMID 1377690, 16189514]; CD81 [BioGRID, HINT, HPRD, SPIKE; PMID 20124223, 23091066, 23289620, 35271311, 8630057, 16189514]; ITGA2 [HINT, HPRD, MPPI; PMID 9812906, 9813091]; ITGA3 [BioGRID, HINT, HPRD, MPPI; PMID 10065872, 10694273, 9812906, 9813091]; ITGB1 [HINT, HPRD, MPPI; PMID 23289620, 30455686, 9812906, 9813091]; PTGFRN [HINT, HPRD, IntAct; PMID 11087758, 11278880, 23091066, 23289620, 30833792, 35271311, 26686862]; SERPINH1 [HPRD, SPIKE; PMID 10227388, 16189514]; TSPAN4 [HPRD, SPIKE; PMID 9360996, 16189514]

Intercellular roles and location: adhesion, cell adhesion, cell surface, cell surface ligand, extracellular, intracellular, plasma membrane, secreted, transmembrane
NetPath pathways: Kit Receptor